Cd200r3 (MGI:MGI:1921853)
GO-CAM causal activity model. Organism: Mus musculus.

Annotated activities:
- Cd200r3 has protein binding; input Cd200 [physical interaction: PMID 15274657]
- Cd200r3 has signaling receptor activity [direct assay: PMID 15274657]
Other statements:
- Cd200r3 (located in external side of plasma membrane (part of blood; part of lymphocyte)) [direct assay: PMID 15274657]
- Cd200r3 (located in external side of plasma membrane (part of bone marrow)) [direct assay: PMID 15274657]
- Cd200r3 (located in external side of plasma membrane (part of spleen)) [direct assay: PMID 15274657]
- Cd200r3 (located in external side of plasma membrane (part of thymus)) [direct assay: PMID 15274657]